Curated chemical-gene interactions, Comparative Toxicogenomics Database
Organism: Canis lupus familiaris

Interactions in context:
- HTR1B protein promotes the reaction [the compound results in decreased susceptibility to Capsaicin] (PMID 16880765)

Compound: donitriptan (MeSH C120143)
